Reaction: NADH (MNXM10) + H(+) (MNXM1) + 3-methylbutan-2-one (MNXM36620) = R-(-)-3-Methylbutan-2-ol (MNXM168971) + NAD(+) (MNXM8)
Mass and charge balanced.
Compounds:
- NADH (MNXM10; chebi:57945), C21H27N7O14P2, charge -2, SMILES NC(=O)C1=CN([C@@H]2O[C@H](COP(=O)([O-])OP(=O)([O-])OC[C@H]3O[C@@H](N4C=NC5=C4N=CN=C5N)[C@H](O)[C@@H]3O)[C@@H](O)[C@H]2O)C=CC1
- H(+) (MNXM1; mnx:PROTON), H, charge 1, SMILES [H+]
- 3-methylbutan-2-one (MNXM36620; chebi:179699), C5H10O, charge 0, SMILES CC(=O)C(C)C
- R-(-)-3-Methylbutan-2-ol (MNXM168971; sabiorkM:25786), C5H12O, charge 0, SMILES CC(C)[C@@H](C)O
- NAD(+) (MNXM8; chebi:57540), C21H26N7O14P2, charge -1, SMILES NC(=O)C1=CC=C[N+]([C@@H]2O[C@H](COP(=O)([O-])OP(=O)([O-])OC[C@H]3O[C@@H](N4C=NC5=C4N=CN=C5N)[C@H](O)[C@@H]3O)[C@@H](O)[C@H]2O)=C1

The same reaction in each source database:
- SABIO-RK: NAD+ + R-(-)-3-Methylbutan-2-ol = NADH + H+ + 3-Methylbutan-2-one

Names: alcohol dehydrogenase
EC numbers: 1.1.1.1 (alcohol dehydrogenase)
Source identifiers: SABIO-RK 10759
MetaNetX MNXR130015
